pyridoxal kinase
Rhea reaction RHEA:25104

Enzyme classification: EC 2.7.1.35, pyridoxal kinase
Equation: pyridoxamine + ATP = pyridoxamine 5'-phosphate + ADP + H(+)
Left side:
- pyridoxamine [pyridoxaminium(1+)]: CHEBI:57761; formula C8H13N2O2, charge 1; SMILES Cc1ncc(CO)c(C[NH3+])c1O
- ATP [ATP(4−)]: CHEBI:30616; formula C10H12N5O13P3, charge -4; SMILES Nc1ncnc2c1ncn2[C@@H]1O[C@H](COP(=O)([O-])OP(=O)([O-])OP(=O)([O-])[O-])[C@@H](O)[C@H]1O
Right side:
- pyridoxamine 5'-phosphate [pyridoxamine 5'-phosphate(1−)]: CHEBI:58451; formula C8H12N2O5P, charge -1; SMILES Cc1ncc(COP(=O)([O-])[O-])c(C[NH3+])c1O
- ADP [ADP(3−)]: CHEBI:456216; formula C10H12N5O10P2, charge -3; SMILES Nc1ncnc2c1ncn2[C@@H]1O[C@H](COP(=O)([O-])OP(=O)([O-])[O-])[C@@H](O)[C@H]1O
- H(+) [hydron]: CHEBI:15378; formula H, charge 1; SMILES [H+]
Reaction SMILES (left to right): CC1=NC=C(CO)C(C[NH3+])=C1O.NC1=NC=NC2=C1N=CN2[C@@H]1O[C@H](COP(=O)([O-])OP(=O)([O-])OP(=O)([O-])[O-])[C@@H](O)[C@H]1O>>CC1=C(O)C(C[NH3+])=C(COP(=O)([O-])[O-])C=N1.NC1=NC=NC2=C1N=CN2[C@@H]1O[C@H](COP(=O)([O-])OP(=O)([O-])[O-])[C@@H](O)[C@H]1O.[H+]
Status: approved, chemically balanced.
Cross-references: EcoCyc PYRAMKIN-RXN; MetaCyc PYRAMKIN-RXN; Reactome R-HSA-964958.2; KEGG R02493

Enzymes curated in Swiss-Prot (42 proteins, 42 organisms):
- Escherichia coli (strain K12): pdxK, Pyridoxine/pyridoxal/pyridoxamine kinase (P40191; experimental; PMID:15249053)
- Bombyx mori (Silk moth): Pdxk, Pyridoxal kinase (Q1PCB1; physiological direction left-to-right; by similarity)
- Bordetella avium (strain 197N): pdxK, Pyridoxine/pyridoxal/pyridoxamine kinase (Q2L1P5; by sequence model)
- Bordetella bronchiseptica (strain ATCC BAA-588 / NCTC 13252 / RB50) (Alcaligenes bronchisepticus): pdxK, Pyridoxine/pyridoxal/pyridoxamine kinase (Q7WII1; by sequence model)
- Bordetella parapertussis (strain 12822 / ATCC BAA-587 / NCTC 13253): pdxK, Pyridoxine/pyridoxal/pyridoxamine kinase (Q7W6K7; by sequence model)
- Bordetella pertussis (strain Tohama I / ATCC BAA-589 / NCTC 13251): pdxK, Pyridoxine/pyridoxal/pyridoxamine kinase (Q7VYK4; by sequence model)
- Bos taurus (Bovine): PDXK, Pyridoxal kinase (Q0II59; physiological direction left-to-right; by similarity)
- Cupriavidus metallidurans (strain ATCC 43123 / DSM 2839 / NBRC 102507 / CH34) (Ralstonia metallidurans): pdxK, Pyridoxine/pyridoxal/pyridoxamine kinase (Q1LFU5; by sequence model)
- Escherichia coli (strain 55989 / EAEC): pdxK, Pyridoxine/pyridoxal/pyridoxamine kinase (B7LCG3; by sequence model)
- Escherichia coli (strain ATCC 8739 / DSM 1576 / NBRC 3972 / NCIMB 8545 / WDCM 00012 / Crooks): pdxK, Pyridoxine/pyridoxal/pyridoxamine kinase (B1IX53; by sequence model)
- Escherichia coli (strain K12 / DH10B): pdxK, Pyridoxine/pyridoxal/pyridoxamine kinase (B1XA89; by sequence model)
- Escherichia coli (strain K12 / MC4100 / BW2952): pdxK, Pyridoxine/pyridoxal/pyridoxamine kinase (C4ZVU9; by sequence model)
- Escherichia coli (strain SE11): pdxK, Pyridoxine/pyridoxal/pyridoxamine kinase (B6I4Z5; by sequence model)
- Escherichia coli (strain SMS-3-5 / SECEC): pdxK, Pyridoxine/pyridoxal/pyridoxamine kinase (B1LML3; by sequence model)
- Escherichia coli (strain UTI89 / UPEC): pdxK, Pyridoxine/pyridoxal/pyridoxamine kinase (Q1R8V2; by sequence model)
- Escherichia coli O127:H6 (strain E2348/69 / EPEC): pdxK, Pyridoxine/pyridoxal/pyridoxamine kinase (B7UGB9; by sequence model)
- Escherichia coli O139:H28 (strain E24377A / ETEC): pdxK, Pyridoxine/pyridoxal/pyridoxamine kinase (A7ZPL9; by sequence model)
- Escherichia coli O157:H7: pdxK, Pyridoxine/pyridoxal/pyridoxamine kinase (Q8XBL0; by sequence model)
- Escherichia coli O157:H7 (strain EC4115 / EHEC): pdxK, Pyridoxine/pyridoxal/pyridoxamine kinase (B5YZW5; by sequence model)
- Escherichia coli O17:K52:H18 (strain UMN026 / ExPEC): pdxK, Pyridoxine/pyridoxal/pyridoxamine kinase (B7N609; by sequence model)
- Escherichia coli O1:K1 / APEC: pdxK, Pyridoxine/pyridoxal/pyridoxamine kinase (A1ADT5; by sequence model)
- Escherichia coli O45:K1 (strain S88 / ExPEC): pdxK, Pyridoxine/pyridoxal/pyridoxamine kinase (B7MHS2; by sequence model)
- Escherichia coli O6:H1 (strain CFT073 / ATCC 700928 / UPEC): pdxK, Pyridoxine/pyridoxal/pyridoxamine kinase (Q8FFB5; by sequence model)
- Escherichia coli O6:K15:H31 (strain 536 / UPEC): pdxK, Pyridoxine/pyridoxal/pyridoxamine kinase (Q0TF48; by sequence model)
- Escherichia coli O7:K1 (strain IAI39 / ExPEC): pdxK, Pyridoxine/pyridoxal/pyridoxamine kinase (B7NPV5; by sequence model)
- Escherichia coli O8 (strain IAI1): pdxK, Pyridoxine/pyridoxal/pyridoxamine kinase (B7M6S8; by sequence model)
- Escherichia coli O81 (strain ED1a): pdxK, Pyridoxine/pyridoxal/pyridoxamine kinase (B7MY71; by sequence model)
- Escherichia coli O9:H4 (strain HS): pdxK, Pyridoxine/pyridoxal/pyridoxamine kinase (A8A2R4; by sequence model)
- Escherichia fergusonii (strain ATCC 35469 / DSM 13698 / CCUG 18766 / IAM 14443 / JCM 21226 / LMG 7866 / NBRC 102419 / NCTC 12128 / CDC 0568-73): pdxK, Pyridoxine/pyridoxal/pyridoxamine kinase (B7LL66; by sequence model)
- Homo sapiens (Human): PDXK, Pyridoxal kinase (O00764; physiological direction left-to-right; curator inference; PMID:17766369)
- Mus musculus (Mouse): Pdxk, Pyridoxal kinase (Q8K183; physiological direction left-to-right; by similarity)
- Ovis aries (Sheep): PDXK, Pyridoxal kinase (P82197; physiological direction left-to-right; by similarity)
- Rattus norvegicus (Rat): Pdxk, Pyridoxal kinase (O35331; physiological direction left-to-right; by similarity)
- Salmonella choleraesuis (strain SC-B67): pdxK, Pyridoxine/pyridoxal/pyridoxamine kinase (Q57LS3; by sequence model)
- Salmonella paratyphi A (strain ATCC 9150 / SARB42): pdxK, Pyridoxine/pyridoxal/pyridoxamine kinase (Q5PNC8; by sequence model)
- Salmonella typhi: pdxK, Pyridoxine/pyridoxal/pyridoxamine kinase (Q8Z4W1; by sequence model)
- Salmonella typhimurium (strain LT2 / SGSC1412 / ATCC 700720): pdxK, Pyridoxine/pyridoxal/pyridoxamine kinase (P40192; by sequence model)
- Shigella boydii serotype 18 (strain CDC 3083-94 / BS512): pdxK, Pyridoxine/pyridoxal/pyridoxamine kinase (B2TX08; by sequence model)
- Shigella dysenteriae serotype 1 (strain Sd197): pdxK, Pyridoxine/pyridoxal/pyridoxamine kinase (Q32DD5; by sequence model)
- Shigella flexneri: pdxK, Pyridoxine/pyridoxal/pyridoxamine kinase (Q83K78; by sequence model)
- Shigella sonnei (strain Ss046): pdxK, Pyridoxine/pyridoxal/pyridoxamine kinase (Q3YZC3; by sequence model)
- Sus scrofa (Pig): PDXK, Pyridoxal kinase (O46560; physiological direction left-to-right; by similarity)

Literature: PMID:15249053, PMID:13773826
